NOTCH4: pathway-derived functional interactions
Reactome functional interaction network. Organism: Homo sapiens.

NOTCH4 is acted on by [activation, catalysis] APH1A, APH1B, NCSTN, PSENEN.
NOTCH4 is acted on by [catalysis] ADAM10, ADAM17, ADRM1, AKT1, CUL1, FBXW7, FURIN, POFUT1, PSEN1, PSEN2, PSMA1, PSMA2, PSMA3, PSMA4, PSMA5, PSMA6, PSMA7, PSMB1, PSMB2, PSMB3, PSMB4, PSMB5, PSMB6, PSMB7, PSMC1, PSMC2, PSMC3, PSMC4, PSMC5, PSMC6, PSMD1, PSMD11, PSMD12, PSMD13, PSMD14, PSMD2, PSMD3, PSMD6, PSMD7, PSMD8, RBX1, SEM1, SKP1.
NOTCH4 is functionally linked, without direction, to [same complex, same reaction, shared input] YWHAZ.
NOTCH4 is functionally linked, without direction, to [same complex, shared input] CREBBP, DLL4, JAG1, KAT2B, MAML1, MAML2, MAML3, NOTCH1, NOTCH2, NOTCH3, RBPJ, SMAD3, SNW1, TACC3.
NOTCH4 is functionally linked, without direction, to [shared input] RPS27A, UBA52, UBB, UBC.
NOTCH4 is inhibited by (-) [inhibition] TMED2.